Pathway figure: Ezrin pathway
Paper: Natural compounds targeting major cell signaling pathways: a novel paradigm for osteosarcoma therapy. Pablo Angulo, et al. J Hematol Oncol. 2017;10:10. PMC5219787, F6
Possible Homo sapiens genes, matched automatically to the figure's text: ICAM1, CD44, RHO

Caption: Ezrin pathway. While in the dormant form, ezrin with N-terminal ezrin/radixin/moesin (ERM)-associated domain (N-ERMAD) associates in the cytoplasm with carboxy-ERMAD (C-ERMAD). Ezrin then becomes phosphorylated at various sites resulting in transformation to the active form. The C-terminal of transmembrane proteins as well as C-ERMAD binds with the N-terminal of activated ezrin. In addition, ezrin can serve as a linker protein between specific membranous proteins and F-actin via ERM-binding phosphoprotein 50 (EBP50). Guanosine diphosphate inhibitor (GDI) from the Rho-GDI complex is displaced by activated ezrin. This displacement can then stimulate PI4P5 kinase activity which is catalyzed by GDP/GTP exchange factor (GEF). Thereafter, PI4P5 kinase can act on PIP to convert PIP to phosphatidylinositol (4,5)-bisphosphate (PIP2). Thus, PIP2 sequentially converts dormant ezrin into the active form
